TRNA modification in Escherichia coli (strain 55989 / EAEC)

Class: tRNA modification

Member: tRNA-cytidine(32) 2-sulfurtransferase, gene ttcA (EC55989_1510), UniProt B7L5B2, EC 2.8.1.-
  cytidine(32) in tRNA + S-sulfanyl-L-cysteinyl-[cysteine desulfurase] + AH2 + ATP => 2-thiocytidine(32) in tRNA + L-cysteinyl-[cysteine desulfurase] + A + AMP + diphosphate + H(+) [RHEA:57048]
  Cofactors: Mg(2+), [4Fe-4S] cluster
  Location: Cytoplasm
  Function: Catalyzes the ATP-dependent 2-thiolation of cytidine in position 32 of tRNA, to form 2-thiocytidine (s(2)C32). The sulfur atoms are provided by the cysteine/cysteine desulfurase (IscS) system.
  Evidence for the pathway: by sequence model
Member: Sulfur carrier protein TusA, gene tusA (EC55989_3878), UniProt B7L5S1
  Location: Cytoplasm
  Function: Sulfur carrier protein involved in sulfur trafficking in the cell. Part of a sulfur-relay system required for 2-thiolation during synthesis of 2-thiouridine of the modified wobble base 5-methylaminomethyl-2-thiouridine (mnm(5)s(2)U) in tRNA. Interacts with IscS and stimulates its cysteine desulfurase activity. Accepts an activated sulfur from IscS, which is then transferred to TusD, and thus determines the direction of sulfur flow from IscS to 2-thiouridine formation. Also appears to be involved in sulfur transfer for the biosynthesis of molybdopterin.
  Evidence for the pathway: by sequence model
